Automatic matches of the figure's words to Homo sapiens gene names (unchecked): IRS1, ULK1, TBK1, OPTN, ATG9A, SIRT1, TSC2, TSC1, GSK3B, RHEB, TFEB, NRF1, LAMP1

Caption: The mechanisms of resveratrol promote energy metabolism and mitochondrial homeostasis. (1) RSV enhances glucose uptake and glycogen synthesis by activating the PI3K/AKT pathway, thereby enhancing insulin sensitivity. (2) RSV reduces fatty acid synthesis and insulin resistance through AMPK/mTORC and ACC. (3) RSV promotes mitochondrial biogenesis through the SIRT1/AMPK/PGC-1α pathway. (4) RSV enhances mitophagy through the PINK1/Parkin pathway and facilitates autophagosome formation by activating ULK1. (5) RSV upregulates the expression of LAMP1 and p62 through the MAPK/TFEB and AMPK/mTORC1/TFEB pathways. (6) RSV promotes the formation of autolysosomes through the SIRT1/FOXO1/Rab7 pathway. PI3K, Phosphatidylinositol 3-Kinase; AKT, protein kinase B; AS160, TBC1 domain family member 4; GLUT4, glucose transporter type 4; IRS-1, insulin receptor substrate 1; TSC1/2, tuberous sclerosis complex 1/2; Rheb, ras homolog enriched in brain; mTORC1, mechanistic target of rapamycin complex 1; p70S6K, p70 ribosomal protein S6 kinase; GSK-3β, glycogen synthase kinase-3β; GS, glycogen synthase; RSV, resveratrol; SIRT1, sirtuin 1; AMPK, AMP-activated protein kinase; PGC-1α, peroxisome proliferator-activated receptor gamma coactivator 1-α; MAPK, mitogen-activated protein kinase; TFEB, transcription factor EB; FOXO1, forkhead box protein O1; Rab7, ras-associated binding protein 7; LAMP1, lysosomal-associated membrane protein 1; p62, sequestosome 1; NRF1/2, nuclear respiratory factor 1/2; ERRα, estrogen-related receptorα; ACC, acetyl-CoA carboxylase; ULK1, unc-51 like autophagy activating kinase 1; TBK1, TANK-binding kinase 1; FIP200, focal adhesion kinase family interacting protein of 200 kDa; NDP52, nuclear dot protein 52 kDa; OPTN, optineurin; ATG9A, autophagy related 9A; ΔΨm, mitochondrial membrane potential; LC3, microtubule-associated protein 1A/1B-light chain 3
Paper: The Multi-Dimensional Action Map of Resveratrol Against Alzheimer’s Disease: Mechanism Integration and Treatment Strategy Optimization. Yichen Liu, et al. Nutrients. 2025 Nov;17(21). PMC12608997, F3
Pathway figure: Mechanisms of resveratrol promote energy metabolism and mitochondrial homeostasis
